Pathway: lipopolysaccharide biosynthesis
Organism: Pseudomonas fluorescens (strain Pf0-1)

Class: Bacterial outer membrane biogenesis

Member: Bifunctional polymyxin resistance protein ArnA, gene arnA (Pfl01_2843), UniProt Q3KCC1, EC 2.1.2.13, 1.1.1.305
  UDP-alpha-D-glucuronate + NAD(+) = UDP-beta-L-threo-pentopyranos-4-ulose + CO2 + NADH [RHEA:24702]
  UDP-4-amino-4-deoxy-beta-L-arabinose + (6R)-10-formyltetrahydrofolate = UDP-4-deoxy-4-formamido-beta-L-arabinose + (6S)-5,6,7,8-tetrahydrofolate + H(+) [RHEA:24706]
  Evidence for the pathway: by sequence model
Member: UDP-4-amino-4-deoxy-L-arabinose--oxoglutarate aminotransferase, gene arnB (Pfl01_2841), UniProt Q3KCC3, EC 2.6.1.87
  UDP-4-amino-4-deoxy-beta-L-arabinose + 2-oxoglutarate = UDP-beta-L-threo-pentopyranos-4-ulose + L-glutamate [RHEA:24710]
  Cofactors: pyridoxal 5'-phosphate
  Function: Catalyzes the conversion of UDP-4-keto-arabinose (UDP-Ara4O) to UDP-4-amino-4-deoxy-L-arabinose (UDP-L-Ara4N). The modified arabinose is attached to lipid A and is required for resistance to polymyxin and cationic antimicrobial peptides.
  Evidence for the pathway: by sequence model
Member: Undecaprenyl-phosphate 4-deoxy-4-formamido-L-arabinose transferase, gene arnC (Pfl01_2842), UniProt Q3KCC2, EC 2.4.2.53
  UDP-4-deoxy-4-formamido-beta-L-arabinose + di-trans,octa-cis-undecaprenyl phosphate = 4-deoxy-4-formamido-alpha-L-arabinopyranosyl di-trans,octa-cis-undecaprenyl phosphate + UDP [RHEA:27722]
  Location: Cell inner membrane; Multi-pass membrane protein
  Evidence for the pathway: by sequence model
Member: Probable 4-deoxy-4-formamido-L-arabinose-phosphoundecaprenol deformylase ArnD, gene arnD (Pfl01_2844), UniProt Q3KCC0, EC 3.5.1.n3
  4-deoxy-4-formamido-alpha-L-arabinopyranosyl di-trans,octa-cis-undecaprenyl phosphate + H2O = 4-amino-4-deoxy-alpha-L-arabinopyranosyl di-trans,octa-cis-undecaprenyl phosphate + formate [RHEA:27734]
  Function: Catalyzes the deformylation of 4-deoxy-4-formamido-L-arabinose-phosphoundecaprenol to 4-amino-4-deoxy-L-arabinose-phosphoundecaprenol. The modified arabinose is attached to lipid A and is required for resistance to polymyxin and cationic antimicrobial peptides.
  Evidence for the pathway: by sequence model
Member: Probable 4-amino-4-deoxy-L-arabinose-phosphoundecaprenol flippase subunit ArnE, gene arnE (Pfl01_2846), UniProt Q3KCB8
  Location: Cell inner membrane; Multi-pass membrane protein
  Function: Translocates 4-amino-4-deoxy-L-arabinose-phosphoundecaprenol (alpha-L-Ara4N-phosphoundecaprenol) from the cytoplasmic to the periplasmic side of the inner membrane.
  Evidence for the pathway: by sequence model
Member: Probable 4-amino-4-deoxy-L-arabinose-phosphoundecaprenol flippase subunit ArnF, gene arnF (Pfl01_2847), UniProt Q3KCB7
  Location: Cell inner membrane; Multi-pass membrane protein
  Function: Translocates 4-amino-4-deoxy-L-arabinose-phosphoundecaprenol (alpha-L-Ara4N-phosphoundecaprenol) from the cytoplasmic to the periplasmic side of the inner membrane.
  Evidence for the pathway: by sequence model
Member: 2-dehydro-3-deoxyphosphooctonate aldolase, gene kdsA (Pfl01_1120), UniProt Q3KH93, EC 2.5.1.55
  D-arabinose 5-phosphate + phosphoenolpyruvate + H2O = 3-deoxy-alpha-D-manno-2-octulosonate-8-phosphate + phosphate [RHEA:14053]
  Location: Cytoplasm
  Evidence for the pathway: by sequence model
Member: 3-deoxy-manno-octulosonate cytidylyltransferase, gene kdsB (Pfl01_4173), UniProt Q3K8J4, EC 2.7.7.38
  3-deoxy-alpha-D-manno-oct-2-ulosonate + CTP = CMP-3-deoxy-beta-D-manno-octulosonate + diphosphate [RHEA:23448]
  Location: Cytoplasm
  Evidence for the pathway: by sequence model
